Left side:
- an alpha-L-Fuc-(1->2)-beta-D-Gal-(1->4)-beta-D-Glc derivative [α-L-Fuc-(1→2)-β-D-Gal-(1→4)-β-D-Glc]: CHEBI:233964; formula C18H31O15R, charge 0; SMILES *O[C@@H]1O[C@H](CO)[C@@H](O[C@@H]2O[C@H](CO)[C@H](O)[C@H](O)[C@H]2O[C@@H]2O[C@@H](C)[C@@H](O)[C@@H](O)[C@@H]2O)[C@H](O)[C@H]1O
- H2O [water]: CHEBI:15377; formula H2O, charge 0; SMILES O
Right side:
- a beta-D-galactosyl-(1->4)-beta-D-glucosyl derivative [β-D-galactosyl-(1→4)-β-D-glucoside]: CHEBI:140303; formula C12H21O11R, charge 0; SMILES *O[C@@H]1O[C@H](CO)[C@@H](O[C@@H]2O[C@H](CO)[C@H](O)[C@H](O)[C@H]2O)[C@H](O)[C@H]1O
- L-fucose [L-fucopyranose]: CHEBI:2181; formula C6H12O5, charge 0; SMILES C[C@@H]1OC(O)[C@@H](O)[C@H](O)[C@@H]1O
Reaction SMILES (left to right): *O[C@@H]1O[C@H](CO)[C@@H](O[C@@H]2O[C@H](CO)[C@H](O)[C@H](O)[C@H]2O[C@@H]2O[C@@H](C)[C@@H](O)[C@@H](O)[C@@H]2O)[C@H](O)[C@H]1O.[H]O[H]>>*O[C@@H]1O[C@H](CO)[C@@H](O[C@@H]2O[C@H](CO)[C@H](O)[C@H](O)[C@H]2O)[C@H](O)[C@H]1O.C[C@@H]1OC(O)[C@@H](O)[C@H](O)[C@@H]1O
Status: approved, chemically balanced.

Literature: PMID:36997505

These participants make up RHEA:85811: an alpha-L-Fuc-(1->2)-beta-D-Gal-(1->4)-beta-D-Glc derivative + H2O = a beta-D-galactosyl-(1->4)-beta-D-glucosyl derivative + L-fucose
